MNXR147786: 2-lysophosphatidylcholine acylhydrolase

Reaction: 1-Acyl-sn-glycero-3-phosphocholine + H2O = sn-glycerol 3-phosphocholine + Carboxylate
Not balanced or not checked.
Compounds:
- 1-Acyl-sn-glycero-3-phosphocholine (MNXM1107998; keggC:C04230), C9H20NO7P*, charge 1, SMILES [*]C(=O)OCC(O)COP(=O)(O)OCC[N+](C)(C)C
- H2O (WATER; mnx:WATER), H2O, charge 0, SMILES [H]O[H]
- sn-glycerol 3-phosphocholine (MNXM1369256; chebi:16870), C8H20NO6P, charge 0, SMILES C[N+](C)(C)CCOP(=O)([O-])OC[C@H](O)CO
- Carboxylate (MNXM739615; keggC:C00060), CO2*, charge -1, SMILES [*]C(=O)[O-]
EC numbers: 3.1.1.5 (lysophospholipase)

The same reaction in each source database:
- KEGG R07291 (2-lysophosphatidylcholine acylhydrolase): 1-Acyl-sn-glycero-3-phosphocholine + H2O <=> sn-Glycero-3-phosphocholine + Carboxylate
